A KEGG ortholog group

Reactions catalysed
6-Hydroxycyclohex-1-ene-1-carbonyl-CoA + NAD+ <=> 6-Oxocyclohex-1-ene-1-carbonyl-CoA + NADH + H+ (R05581)

Pathways
Benzoate degradation (map00362)
Metabolic pathways (map01100)
Microbial metabolism in diverse environments (map01120)
Degradation of aromatic compounds (map01220)

Modules
Benzoyl-CoA degradation, benzoyl-CoA => 3-hydroxypimeloyl-CoA (M00541)

Functional classification
Enzymes > 1. Oxidoreductases > 1.1  Acting on the CH-OH group of donors > 1.1.1  With NAD+ or NADP+ as acceptor > 1.1.1.368  this ortholog

This ortholog is 6-hydroxycyclohex-1-ene-1-carbonyl-CoA dehydrogenase.
KEGG ortholog K07538
Symbol: had
EC: 1.1.1.368

References
Breese K et al. Genes coding for the benzoyl-CoA pathway of anaerobic aromatic metabolism in the bacterium Thauera aromatica. Eur J Biochem 256:148-54 (1998) PMID:9746358
